Salvage pathway of GTP in Helicobacter pylori 26695
Subsystem of iIT341, a genome-scale metabolic model of Helicobacter pylori 26695. It holds 4 reactions and 2 genes.

- Hypoxanthine + 5-Phospho-alpha-D-ribose 1-diphosphate → IMP + Diphosphate in the cytosol. Hypoxanthine phosphoribosyltransferase (Hypoxanthine) (EC 2.4.2.8), encoded by HP0735. Rhea 17976, 17974; KEGG R01132; MetaNetX MNXR100752.
- Guanosine + Phosphate ⇌ Guanine + Alpha-D-Ribose 1-phosphate in the cytosol. Purine-nucleoside phosphorylase (Guanosine) (EC 2.4.2.15, 2.4.2.1), encoded by HP1178. Rhea 13236, 13234; KEGG R02147; MetaNetX MNXR103345.
- Guanine + 5-Phospho-alpha-D-ribose 1-diphosphate → GMP + Diphosphate in the cytosol. Guanine phosphoribosyltransferase (EC 2.4.2.8, 2.4.2.7, 2.4.2.22), encoded by HP0735. Rhea 25427, 25426; KEGG R01229; MetaNetX MNXR100409.
- Deoxyguanosine + Phosphate ⇌ 2-Deoxy-D-ribose 1-phosphate + Guanine in the cytosol. Purine-nucleoside phosphorylase (Deoxyguanosine) (EC 2.4.2.1, 2.4.2.4), encoded by HP1178. Rhea 27741, 27738; KEGG R01969; MetaNetX MNXR103346.

Genes: HP0735, HP1178